MNXR200789: reaction in the MetaNetX namespace

Reaction: 4 tellimagrandin II + O2 = 2 cornusiin E + 2 H2O
Mass and charge balanced.

The same reaction in each source database:
- Rhea 62696: 4 tellimagrandin II + O2 = 2 cornusiin E + 2 H2O
